Defective Intrinsic Pathway for Apoptosis Due to p14ARF Loss of Function

Organism: Homo sapiens
Source: Reactome R-HSA-9645722

Cancer-derived missense mutations in the CDKN2A gene that affect the C-terminal arginine-rich region of p14ARF (also known as CDKN2A transcription isoform 4, CDKN2A-4, p14 or ARF) impair p14ARF binding to the mitochondrial matrix protein C1QBP and interfere with p53-mediated apoptosis. Many mutations in the CDKN2A locus that affect C-terminal arginines of p14ARF are silent in p16INK4A (CDKN2A-1) (Itahana and Zhang 2008).
References, PMID: 18538737

Parent pathway: Defective Intrinsic Pathway for Apoptosis

Steps:

1. p14ARF mutants do not bind C1QBP
Failed reaction: it does not take place, and no products form. Normal inputs: p32 homotrimer + p14ARF LOF mutants (C1QBP)
Takes place in: cytosol
Several cancer-derived missense mutations in the CDKN2A gene result in substitution of arginine residues in the C-terminal arginine-rich region of p14ARF ( CDKN2A-4). p14ARF mutants p14ARF R81G, p14ARF R82C, p14ARF R87C, p14ARF R88Q, p14ARF R90H, p14ARF R98Q, p14ARF R99C and p14ARF R98L;R99S are unable to bind to C1QBP (p32) and they do not localize to mitochondria. Binding of these mutants to other p14ARF interacting proteins, such as MDM2 and NPM1 (B23), remains unaffected. Mutations in p14ARF that affect binding to C1QBP interfere with p53-mediated apoptosis (Itahana and Zhang 2008).
Missense mutations affecting arginine residue R98 have also been reported to affect p14ARF localization to nucleolus and to diminish, due to partial mislocalization, the ability of p14ARF to sequester MDM2 (Zhang et al. 1999).
Where:
  p32 homotrimer = complex of 3 C1QBP
  p14ARF LOF mutants (C1QBP) = any of CDKN2A-4 R98L;R99S, CDKN2A-4 R81G, CDKN2A-4 R82C, CDKN2A-4 R87C, CDKN2A-4 R88Q, CDKN2A-4 R90H, CDKN2A-4 R98Q, CDKN2A-4 R99C
References, PMID: 18538737, 10360174

Genes (2): C1QBP, CDKN2A